The Pore-forming Novicidin (Novicidin) Family (TC 1.D.32)

Transporter Classification Database family. Class 1: Channels/Pores; subclass 1.D: Non-Ribosomally Synthesized Channels.

Novicidin is an 18-residue cationic antimicrobial peptide derived from ovispirin, a cationic peptide which originated from the ovine cathelicidin SMAP-29. Novicidin, however, has been designed to minimize the cytotoxic properties of SMAP-29 and ovisipirin toward achieving potential therapeutic applications.

Dorosz et al. 2010 presented an analysis of membrane interactions and lipid bilayer penetration of novicidin, using an array of biophysical techniques and biomimetic membrane assemblies, complemented by Monte Carlo (MC) simulations. The data indicate that novicidin interacts minimally with zwitterionic bilayers, accounting for its low hemolytic activity. Negatively charged phosphatidylglycerol, on the other hand, plays a significant role in initiating membrane binding of novicidin, and promotes peptide insertion into the interface between the lipid headgroups and the acyl chains. Insertion into bilayers containing negative phospholipids might explain the enhanced antibacterial properties of novicidin. A combination of electrostatic attraction to the lipid/water interface and penetration into the subsurface lipid headgroup region are determinants of activity.

Novicidin forms toroidal pores at high concentrations leading to fairly extensive membrane lipid disturbance (Bertelsen et al. 2012). Peptide binding may first induce leakage at a critical surface concentration, probably through formation of transient pores or transient disruption of the membrane integrity, followed by more extensive membrane disintegration at higher P/L ratios (Nielsen and Otzen 2010).